Transcription factor: ZNF274 (zinc finger protein 274)
Species: Homo sapiens
Database: CollecTRI
Content: signed transcription factor to target gene interactions collected from curated and text-mined resources

Activated targets (2):
- HMGCR (3-hydroxy-3-methylglutaryl-CoA reductase): GEREDB; PMID 18677445
- DHCR7 (7-dehydrocholesterol reductase): GEREDB; PMID 18677445

Targets with no sign in the literature, counted as activated by default (2):
- CDKN2A (cyclin dependent kinase inhibitor 2A): HTRI; PMID 19340300
- HBZ (hemoglobin subunit zeta): ExTRI; PMID 20133935
